Organism: Gallus gallus
Source: PhosphoSitePlus regulatory sites

Modified sites with a known effect (3):
- K4 acetylation: ____AGGkAGKDSGK | domain Histone | process: chromatin organization, altered | note: K4, K7, and K11 acetylation destabilizes the nucleosome core particle (NCP) | PMID 19385636
- K7 acetylation: _AGGKAGkDSGKTKT | domain Histone | process: chromatin organization, altered | note: K4, K7, and K11 acetylation destabilizes the nucleosome core particle (NCP) | PMID 19385636
- K11 acetylation: KAGKDSGkTKTKAVS | domain Histone | process: chromatin organization, altered | note: K4, K7, and K11 acetylation destabilizes the nucleosome core particle (NCP) | PMID 19385636

Protein: H2AFZ (H2A.Z variant histone 1)
Protein type: DNA-binding
UniProt: Q5ZMD6
